A compound

Properties
Formula: C41H60O9
Exact mass: 696.4237
Mol weight: 696.9097

The compound described above: Lasonolide A
KEGG compound C19903

Cross-references
PubChem: 135626369
ChEBI: 138871
KNApSAcK: C00043661
